Nonsense-Mediated Decay (NMD)

Organism: Homo sapiens
Source: Reactome R-HSA-927802; GO: nuclear-transcribed mRNA catabolic process, nonsense-mediated decay (GO:0000184)

The Nonsense-Mediated Decay (NMD) pathway activates the destruction of mRNAs containing premature termination codons (PTCs) (reviewed in Isken and Maquat 2007, Chang et al. 2007, Behm-Ansmant et al. 2007, Neu-Yilik and Kulozik 2008, Rebbapragada and Lykke-Andersen 2009, Bhuvanagiri et al. 2010, Nicholson et al. 2010, Durand and Lykke-Andersen 2011). In mammalian cells a termination codon can be recognized as premature if it precedes an exon-exon junction by at least 50-55 nucleotides or if it is followed by an abnormal 3' untranslated region (UTR). While length of the UTR may play a part, the qualifications for being "abnormal" have not been fully elucidated. Also, some termination codons preceding exon junctions are not degraded by NMD so the criteria for triggering NMD are not yet fully known (reviewed in Rebbapragada and Lykke-Andersen 2009). While about 30% of disease-associated mutations in humans activate NMD, about 10% of normal human transcripts are also degraded by NMD (reviewed in Stalder and Muhlemann 2008, Neu-Yilik and Kulozik 2008, Bhuvanagiri et al. 2010, Nicholson et al. 2010). Thus NMD is a normal physiological process controlling mRNA stability in unmutated cells.
Exon junction complexes (EJCs) are deposited on an mRNA during splicing in the nucleus and are displaced by ribosomes during the first round of translation. When a ribosome terminates translation the A site encounters the termination codon and the eRF1 factor enters the empty A site and recruits eRF3. Normally, eRF1 cleaves the translated polypeptide from the tRNA in the P site and eRF3 interacts with Polyadenylate-binding protein (PABP) bound to the polyadenylated tail of the mRNA.
During activation of NMD eRF3 interacts with UPF1 which is contained in a complex with SMG1, SMG8, and SMG9. NMD can arbitrarily be divided into EJC-enhanced and EJC-independent pathways. In EJC-enhanced NMD, an exon junction is located downstream of the PTC and the EJC remains on the mRNA after termination of the pioneer round of translation. The core EJC is associated with UPF2 and UPF3, which interact with UPF1 and stimulate NMD. Once bound near the PTC, UPF1 is phosphorylated by SMG1. The phosphorylation is the rate-limiting step in NMD and causes UPF1 to recruit either SMG6, which is an endoribonuclease, or SMG5 and SMG7, which recruit ribonucleases. SMG6 and SMG5:SMG7 recruit phosphatase PP2A to dephosphorylate UPF1 and allow further rounds of degradation. How EJC-independent NMD is activated remains enigmatic but may involve competition between PABP and UPF1 for eRF3.
Evidence (PubMed): 21496649, 17671086, 19359157, 17352659, 18524595, 19010255, 20795950, 19859661, 17531985

Part of: Metabolism of RNA
Contains the pathways:
- Nonsense Mediated Decay (NMD) enhanced by the Exon Junction Complex (EJC)
- Nonsense Mediated Decay (NMD) independent of the Exon Junction Complex (EJC)

Genes (sub-pathways included) (120): CASC3, DCP1A, EIF4A3, EIF4G1, ETF1, FAU, GSPT1, GSPT2, J01866, M11167, MAGOH, MAGOHB, NCBP1, NCBP2, PABPC1, PNRC2, PPP2CA, PPP2R1A, PPP2R2A, RBM8A, RNPS1, RPL10, RPL10A, RPL10L, RPL11, RPL12, RPL13, RPL13A, RPL14, RPL15, RPL17, RPL18, RPL18A, RPL19, RPL21, RPL22, RPL22L1, RPL23, RPL23A, RPL24, RPL26, RPL26L1, RPL27, RPL27A, RPL28, RPL29, RPL3, RPL30, RPL31, RPL32, RPL34, RPL35, RPL35A, RPL36, RPL36A, RPL36AL, RPL37, RPL37A, RPL38, RPL39, RPL39L, RPL3L, RPL4, RPL41, RPL5, RPL6, RPL7, RPL7A, RPL8, RPL9, RPLP0, RPLP1, RPLP2, RPS10, RPS11, RPS12, RPS13, RPS14, RPS15, RPS15A, RPS16, RPS17, RPS18, RPS19, RPS2, RPS20, RPS21, RPS23, RPS24, RPS25, RPS26, RPS27, RPS27A, RPS27L, RPS28, RPS29, RPS3, RPS3A, RPS4X, RPS4Y1, RPS4Y2, RPS5, RPS6, RPS7, RPS8, RPS9, RPSA, SMG1, SMG5, SMG6, SMG7, SMG8, SMG9, UBA52, UPF1, UPF2, UPF3A, UPF3B, V00589, X03205